Regulon: Cobalamin regulon
Organism: Rhizobium sp. NGR234
Source: RegPrecise 3
Regulator type: RNA regulatory element
Size: 8 genes in 4 operons
Method: comparative genomics reconstruction; positions are relative to the first gene's start codon
Biological process: Cobalamin biosynthesis
Effector: Adenosylcobalamin
Regulator family: RF00174
Regulog: Cobalamin - Rhizobiales

Regulated operons:
Operon btuF-btuC-btuD
  Element: CTAAGCAAGCCGACG... at -422 (score 117)
  btuF (NGR_b02510): Vitamin B12 ABC transporter, B12-binding component BtuF
  btuC (NGR_b02520): Vitamin B12 ABC transporter, permease component BtuC
  btuD (NGR_b02530): Vitamin B12 ABC transporter, ATPase component BtuD
Operon bluB
  Element: TGCCCATATGCGGCC... at -257 (score 78.6)
  bluB (NGR_c16920): Cobalamin biosynthesis protein BluB @ 5,6-dimethylbenzimidazole synthase, flavin destructase family
Operon cbtB-cbtA
  Element: ATCATCGCTGATCGG... at -314 (score 56)
  cbtB (NGR_c21910): Putative cobalt transporter, subunit CbtB
  cbtA (NGR_c21920): Predicted cobalt transporter CbtA
Operon ardX-frdX
  Element: CTCATATGAACACGC... at -327 (score 109.2)
  ardX (NGR_c26320): Phenylpropionate dioxygenase and related ring-hydroxylating dioxygenases, large terminal subunit
  frdX (NGR_c26310): Flavodoxin reductases (ferredoxin-NADPH reductases) family 1
